Organism: Homo sapiens

Steps in order:

1. MAN2C1 hydrolyses GlcNAc (Man)9 to GlcNAc (Man)5
Endoplasmic reticulum-associated degradation of misfolded glycoproteins ensures only functional, correctly folded proteins exit from the endoplasmic reticulum and that misfolded ones are targeted for lysosomal degradation. Misfolded glycoproteins are deglycosylated in the cytosol and the resultant free oligosaccharide can be further hydrolysed by alpha-mannosidase 2C1 (MAN2C1). For example, the oligosaccharide structure GlcNAc (Man)9 is hydrolysed by MAN2C1 to GlcNAc (Man)5, an intermediate structure formed in the N-glycan precursor biosynthesis pathway (Suzuki et al. 2006).
Equation: GlcNAc (Man)9 + 4 H2O → GlcNAc (Man)5 + 4 Man
Location: cytosol
Catalysed by: MAN2C1:Zn2+, alpha-mannosidase activity (EC 3.2.1.24)
Where:
  GlcNAc (Man)9 = alpha-D-Man-(1->2)-alpha-D-Man-(1->2)-alpha-D-Man-(1->3)-[alpha-D-Man-(1->2)-alpha-D-Man-(1->3)-[alpha-D-Man-(1->2)-alpha-D-Man-(1->6)]-alpha-D-Man-(1->6)]-beta-D-Man-(1->4)-beta-D-GlcNAc
  GlcNAc (Man)5 = alpha-D-Man-(1->3)-[alpha-D-Man-(1->3)-[alpha-D-Man-(1->6)]-alpha-D-Man-(1->6)]-beta-D-Man-(1->4)-beta-D-GlcNAc
  Man = D-mannopyranose
  MAN2C1:Zn2+ = complex of MAN2C1, Zn2+
Evidence (PubMed): 16848760
Next: step 2

2. GlcNAc (Man)5 translocates from cytosol to lysosomal lumen
Free oligosaccharides with the structure GlcNAc (Man)5 are transported from the cytosol to the lysosomal lumen by an unknown mechanism (Saint-Pol et al. 1997).
Equation: GlcNAc (Man)5 [cytosol] → GlcNAc (Man)5 [lysosomal lumen]
Evidence (PubMed): 9008702
Next: step 3

3. MAN2B1 hydrolyses GlcNAc (Man)5 to GlcNAc (Man)3
Lysosomal alpha-mannosidase (MAN2B1) belongs to a broad alpha-mannosidase family called class 2 alpha-mannosidases (CAZy glycosylhydrolase family 38, GH38). GH38 members are found in the Golgi complex, lysosomes, and cytosol where they are involved in either glycoprotein biosynthesis or catabolism. MAN2B1 (Liao et al. 1996, Berg et al. 1999) is involved in the sequential hydrolysis of mannose oligosaccharides sent to lysosomes for degradation. From the non-reducing end, MAN2B1 catalyses the hydrolysis of alpha(1,2), alpha(1,3) and alpha(1,6) mannosidic linkages (Beccari et al. 1999). Defects in the MAN2B1 gene cause alpha-mannosidosis (MIM:248500), a rare lysosomal storage disease. The disorder is characterised by a range of clinical phenotypes, the major manifestations being mental impairment, hearing impairment, skeletal changes, and immunodeficiency (Borgwardt et al. 2014, Riise Stensland et al. 2015).
Equation: GlcNAc (Man)5 + H2O → GlcNAc (Man)3 + 2 Man
Location: lysosomal lumen
Catalysed by: MAN2B1:Zn2+, alpha-mannosidase activity (EC 3.2.1.24)
Where:
  GlcNAc (Man)3 = alpha-D-Man-(1->3)-[alpha-D-Man-(1->6)]-beta-D-Man-(1->4)-beta-D-GlcNAc
  MAN2B1:Zn2+ = complex of MAN2B1, Zn2+
Evidence (PubMed): 8910458, 25762455, 11350179, 10513892, 25345101
Next: step 4

4. MAN2B2 hydrolyses GlcNAc (Man)3 to GlcNAc:Man
Endoplasmic reticulum-associated degradation of misfolded glycoproteins ensures only functional, correctly folded proteins exit from the endoplasmic reticulum and that misfolded ones are targeted for lysosomal degradation. Once located to the lysosome, epididymis-specific alpha-mannosidase (MAN2B2) can hydrolyse nondegraded oligosaccharides such as GlcNAc (Man)3 to GlcNAc (Man)2 quickly and GlcNAc (Man)2 to GlcNAc:Man slowly (Park et al. 2005, Venkatesan et al. 2009). MAN2B2 is ubiquitously expressed and belongs to a broad alpha-mannosidase family called class 2 alpha-mannosidases (CAZy glycosylhydrolase family 38, GH38). GH38 members are found in the Golgi complex, lysosomes, and cytosol where they are involved in either glycoprotein biosynthesis or catabolism.
Equation: H2O + GlcNAc (Man)3 → GlcNAc:Man + 2 Man
Location: lysosomal lumen
Catalysed by: MAN2B2:Zn2+, mannan endo-1,6-alpha-mannosidase activity (EC 3.2.1.101)
Where:
  GlcNAc:Man = beta-D-Manp-(1->4)-beta-D-GlcpNAc
  MAN2B2:Zn2+ = complex of MAN2B2, Zn2+
Evidence (PubMed): 16115860, 19722277
Next: step 5

5. MANBA hydrolyses GlcNAc:Man
Beta-mannosidase (MANBA) is the final exoglycosidase in the degradation pathway for N-linked oligosaccharides of glycoproteins, cleaving the beta-mannoside linkage of the disaccharide Man-1,4-GlcNAc (Alkhayat et al. 1998, Percheron et al. 1992). Defects in MANBA causes beta-mannosidosis (MIM:248510), a lysosomal storage disease of glycoprotein catabolism. A wide range of symptoms are observed, dependent on age of onset. The disease is associated with various degrees of mental retardation in most of the cases, hearing loss and speech impairment, hypotonia, epilepsy and peripheral neuropathy (Alkhayat et al. 1998, Molho-Pessach et al. 2007).
Equation: GlcNAc:Man → Man + GlcNAc
Location: lysosomal lumen
Catalysed by: MANBA, beta-mannosidase activity (EC 3.2.1.25)
Where:
  GlcNAc = aldehydo-N-acetyl-D-glucosamine
Evidence (PubMed): 17420068, 1576208, 9384606

Participating genes (4): MAN2B1, MAN2B2, MAN2C1, MANBA

These steps make up the pathway: Lysosomal oligosaccharide catabolism
Reactome R-HSA-8853383; GO: oligosaccharide catabolic process (GO:0009313)

Parent pathway: Carbohydrate metabolism

N-Glycosylation is one of the most common co- and posttranslational modifications of eukaryotic proteins occurring in the ER lumen. N-glycosylation plays pivotal roles in protein folding and intra- or inter-cellular trafficking of N-glycosylated proteins. Quality control mechanisms in the ER sift out incorrectly-folded proteins from correctly-folded proteins, the former then destined for degradation. Incorrectly-folded N-glycans are exported to the cytosol where the process of degradation begins. Once the unfolded protein is cleaved from the oligosaccharide (forming free oligosaccharides, fOS), step-wise degradation of mannose moieties, both in the cytosol (Suzuki & Harada 2014) and then in the lysosome (Aronson & Kuranda 1989, Winchester 2005), results in complete degradation. Breakdown must be complete to avoid lysosomal storage diseases that occur when fragments as small as dimers are left undigested.
Evidence (PubMed): 15647514, 26206502, 2531691